Pathway figure: Model of MAPK signaling pathway in MAP3K1; MAP2K4 wild-type or mutant cells
Paper: MAP3K1 and MAP2K4 mutations are associated with sensitivity to MEK inhibitors in multiple cancer models. Zheng Xue, et al. Cell Res. 2018 Jul;28(7):719-729. PMC6028652, Fig. 7
Text mining of the figure suggests these Homo sapiens genes: MAP3K1, MAP2K4, JUN, DUSP4

Caption: Model of MAPK signaling pathway in MAP3K1; MAP2K4 wild-type or mutant cells. a Schematic representation of cross-talk of the MEK-ERK and JNK signaling pathways. b MEK-ERK and JNK signaling pathways in MAP3K1;MAP2K4 wild-type (left) or mutant (right) tumors with MEK inhibitor treatment
